MNXR154661: Aminopeptidase Ala Leu

Reaction: L alaninylleucine + H2O = L-alanine + L-leucine
Not balanced or not checked.
Compounds:
- L alaninylleucine (MNXM1092542; biggM:alaleu)
- H2O (WATER; mnx:WATER), H2O, charge 0, SMILES [H]O[H]
- L-alanine (MNXM1105732; chebi:57972), C3H7NO2, charge 0, SMILES C[C@H]([NH3+])C(=O)[O-]
- L-leucine (MNXM1106761; chebi:57427), C6H13NO2, charge 0, SMILES CC(C)C[C@H]([NH3+])C(=O)[O-]

The same reaction in each source database:
- BiGG AMPTASEAL (Aminopeptidase Ala Leu): L-Alanine + L-Leucine = H2O H2O + L alaninylleucine
